One subsystem of Published model iRS1597, a genome-scale metabolic model of Arabidopsis thaliana: 1 reaction and 70 genes.
The model file names no subsystems; reactions are grouped by the subsystem or pathway that their identifiers have in BiGG, VMH, KEGG or MetaCyc, so a group may be only a fragment of its pathway.

- 3,4',5-Trihydroxystilbene -> 3,3',4'5-Tetrahydroxystilbene in the cytoplasm. R04257_c, encoded by (CYP78A8 [AT1G01190] or CYP86A4 [AT1G01600] or CYP77B1 [AT1G11600] or CYP71A18 [AT1G11610] or CYP71B28 [AT1G13090] or CYP71B29 [AT1G13100] or CYP78A5 [AT1G13710] or CYP71A12 [AT2G30750] or CYP90D1 [AT3G13730] or CYP71B16 [AT3G26150] or CYP71B17 [AT3G26160] or CYP71B19 [AT3G26170] or CYP71B21 [AT3G26190] or CYP71B22 [AT3G26200] or CYP71B23 [AT3G26210] or CYP71B3 [AT3G26220] or CYP71B24 [AT3G26230] or CYP71B25 [AT3G26270] or CYP71B4 [AT3G26280] or CYP71B26 [AT3G26290] or CYP71B34 [AT3G26300] or CYP71B35 [AT3G26310] or CYP71B36 [AT3G26320] or PAD3 [AT3G26830] or BR6OX2 [AT3G30180] or CYP71B38 [AT3G44250] or CYP76G1 [AT3G52970] or CYP71B5 [AT3G53280] or CYP71B30P [AT3G53290] or CYP71B31 [AT3G53300] or CYP94D2 [AT3G56630] or CYP71A19 [AT4G13290] or CYP71A20 [AT4G13310] or CYP705A2 [AT4G15350] or CYP705A3 [AT4G15360] or CYP82C4 [AT4G31940] or CYP81H1 [AT4G37310] or CYP81D5 [AT4G37320] or CYP81D4 [AT4G37330] or CYP81D3 [AT4G37340] or CYP81D2 [AT4G37360] or CYP81D8 [AT4G37370] or CYP81F3 [AT4G37400] or CYP81F4 [AT4G37410] or CYP91A2 [AT4G37430] or CYP77A9 [AT5G04630] or CYP77A4 [AT5G04660] or CPD [AT5G05690] or CYP78A7 [AT5G09970] or CYP86B1 [AT5G23190] or CYP71A15 [AT5G24950] or CYP71A14 [AT5G24960] or CYP71B11 [AT5G25120] or CYP71B12 [AT5G25130] or CYP71B13 [AT5G25140] or CYP71B14 [AT5G25180] or CYP81D1 [AT5G36220] or BR6OX1 [AT5G38970] or CYP71A16 [AT5G42590] or CYP96A4 [AT5G52320] or CYP81F2 [AT5G57220] or CYP71B10 [AT5G57260] or CYP86A1 [AT5G58860]) or LYC [AT3G10230] or BT2 [AT3G48360] or DES-1-LIKE [AT4G04930] or FAH1 [AT4G36220] or ROT3 [AT4G36380] or CYP84A4 [AT5G04330] or BR6OX1 [AT5G38970] or LUT2 [AT5G57030].

Subsystem: Stilbenoid, diarylheptanoid and gingerol biosynthesis